Organism: Homo sapiens
Specific function: Stimulates the ATPase activity of several Hsp70-type chaperones. This ability is enhanced by iron-binding. The iron-bound form is redox-active and can function as electron carrier. Plays a role in the diphthamide biosynthesis, a post-translational modification of histidine which occurs in translation elongation factor 2 (EEF2) which can be ADP-ribosylated by diphtheria toxin and by Pseudomonas exotoxin A (Eta).
Domains: DnaJ (PF00226), zf-CSL (PF05207)

## Pathways
peptidyl-diphthamide biosynthesis

## Associated metabolites
Exotoxin

## Gene Ontology
Biological process: peptidyl-diphthamide biosynthetic process from peptidyl-histidine; chaperone-mediated protein folding; positive regulation of ATPase activity
Cellular component: cytoplasm; cytoskeleton
Molecular function: zinc ion binding; ferrous iron binding; ATPase activator activity

## References
PMID 14702039, PMID 15489334, PMID 16959974, PMID 16554811, PMID 22509046, PMID 22367199

Protein: DnaJ homolog subfamily C member 24 (gene DNAJC24, UniProt Q6P3W2, HMDBP13486); also called CSL-type zinc finger-containing protein 3, Diphthamide biosynthesis protein 4